Organism: Pseudomonas aeruginosa PAO1
Location: Outer Membrane
General function: transport, siderophore transport
Specific function: receptor activity, transporter activity, iron ion binding, siderophore transmembrane transporter activity

Protein: probable TonB-dependent receptor (PA2911)